Curated chemical-gene interactions, Comparative Toxicogenomics Database
Organism: Homo sapiens

The compound results in increased activity of protein:
- CASP3 (PMID 19766705)

Interactions in context:
- COMT protein results in increased methylation of the compound (PMID 11160877)

Compound: 3,4,5,6-tetrachlorocatechol (MeSH C423629)
